EC 3.1.4.17: 3',5'-cyclic-nucleotide phosphodiesterase (BRENDA) (part 3 of 5)

Waldkirch, E.; Uckert, S.; Yildirim, H.; Sohn, M.; Jonas, U.; Stief, C.G.; Andersson, K.E.; Hedlund, P. Cyclic AMP-specific and cyclic GMP-specific phosphodiesterase isoenzymes in human cavernous arteries--immunohistochemical distribution and functional significance (2005), World J. Urol., 23, 405-410.
Organisms: Homo sapiens
Inhibitors (-): sildenafil
Source tissue: cavernous artery (phosphodiesterase 3 is exclusively detected in smooth muscle cells of the wall, no activity in vascular endothelial layer); smooth muscle cell (of central cavernous arteries)
Names used: cAMP-PDE; cAMP-specific PDE; PDE3; phosphodiesterase 3

Bader, S.; Kortholt, A.; Van Haastert, P.J. Seven Dictyostelium discoideum phosphodiesterases degrade three pools of cAMP and cGMP (2007), Biochem. J., 402, 153-161.
Organisms: Dictyostelium discoideum
Protein: isoforms PDE1, PDE2, PDE3, PDE7
Substrates and products: cAMP + H2O -> 5'-AMP (degradation of extracellular cAMP by isoforms PDE1, PDE7. Degradation of intracellular cAMP by isoform PDE2); cGMP + H2O -> 5'-GMP (degradation of intracellular cGMP by isoform PDE3); isoforms PDE1 and PDE7 are dual-specificity enzymes with negative cooperativity and very different kinetics. Both have 2-3fold lower affinity for cGMP than for cAMP
KM: 0.0002 mM for cGMP (isoform PDE3, 22°C, pH 7.0); 0.00075 mM for cAMP (isoform PDE1, 22°C, pH 7.0); 0.005 mM for cAMP (isoform PDE2, 22°C, pH 7.0); 0.0125 mM for cAMP (isoform PDE7, 22°C, pH 7.0)

Weeks, J.L.; Zoraghi, R.; Francis, S.H.; Corbin, J.D. N-terminal domain of phosphodiesterase-11A4 (PDE11A4) decreases affinity of the catalytic site for substrates and tadalafil, and is involved in oligomerization (2007), Biochemistry, 46, 10353-10364.
Organisms: Homo sapiens
Protein: splice variants A1, A2, A3, A4 of isoform PDE11
Substrates and products: 3',5'-cAMP + H2O -> 5'-AMP; 3',5'-cGMP + H2O -> 5'-GMP; splice variants PDE11A1 and PDE11A2 show higher affinity for cAMP and cGMP than PDE11A4
Inhibitors (-): tadalafil; vardenafil
IC50: 0.000015 mM for tadalafil (isoform PDE11A1); 0.000019 mM for tadalafil (isoform PDE11A3); 0.000021 mM for tadalafil (isoform PDE11A2); 0.000073 mM for tadalafil (isoform PDE11A4); 0.000151 mM for vardenafil (isoform PDE11A3); 0.000163 mM for vardenafil (isoform PDE11A1); 0.000166 mM for vardenafil (isoform PDE11A2); 0.00065 mM for vardenafil (isoform PDE11A4)
KM: 0.34 mM for cGMP (isoform PDE11A2); 0.4 mM for cGMP (isoform PDE11A1); 0.45 mM for cAMP (isoform PDE11A1); 0.45 mM for cAMP (isoform PDE11A2); 0.8 mM for cAMP (isoform PDE11A3); 0.8 mM for cGMP (isoform PDE11A3); 1 mM for cGMP (isoform PDE11A4); 1.6 mM for cAMP (isoform PDE11A4)
Variants: the isolated PDE11 catalytic domain with residues M563-N934 displays both monomeric and dimeric forms. Isoforms containing at least 123 C-terminal amino acids of the GAF-B domain are stable oligomers, while the GAF-A domain is not required for oligomerization
Subunits: dimer (2 * 105000, calculated, 2 * 100000, SDS-PAGE of PDE11A4, 2 * 78000, calculated, 2 * 75000, SDS-PAGE of PDE11A3, 2 * 66000, calculated, 2 * 64000, SDS-PAGE of PDE11A2, 2 * 56000, calculated, 2 * 55000, SDS-PAGE ofPDE11A1)
Molecular weight: 55000 Da (2 * 105000, calculated, 2 * 100000, SDS-PAGE of PDE11A4, 2 * 78000, calculated, 2 * 75000, SDS-PAGE of PDE11A3, 2 * 66000, calculated, 2 * 64000, SDS-PAGE of PDE11A2, 2 * 56000, calculated, 2 * 55000, SDS-PAGE ofPDE11A1); 56000 Da (2 * 105000, calculated, 2 * 100000, SDS-PAGE of PDE11A4, 2 * 78000, calculated, 2 * 75000, SDS-PAGE of PDE11A3, 2 * 66000, calculated, 2 * 64000, SDS-PAGE of PDE11A2, 2 * 56000, calculated, 2 * 55000, SDS-PAGE ofPDE11A1); 64000 Da (2 * 105000, calculated, 2 * 100000, SDS-PAGE of PDE11A4, 2 * 78000, calculated, 2 * 75000, SDS-PAGE of PDE11A3, 2 * 66000, calculated, 2 * 64000, SDS-PAGE of PDE11A2, 2 * 56000, calculated, 2 * 55000, SDS-PAGE ofPDE11A1); 66000 Da (2 * 105000, calculated, 2 * 100000, SDS-PAGE of PDE11A4, 2 * 78000, calculated, 2 * 75000, SDS-PAGE of PDE11A3, 2 * 66000, calculated, 2 * 64000, SDS-PAGE of PDE11A2, 2 * 56000, calculated, 2 * 55000, SDS-PAGE ofPDE11A1); 75000 Da (2 * 105000, calculated, 2 * 100000, SDS-PAGE of PDE11A4, 2 * 78000, calculated, 2 * 75000, SDS-PAGE of PDE11A3, 2 * 66000, calculated, 2 * 64000, SDS-PAGE of PDE11A2, 2 * 56000, calculated, 2 * 55000, SDS-PAGE ofPDE11A1); 78000 Da (2 * 105000, calculated, 2 * 100000, SDS-PAGE of PDE11A4, 2 * 78000, calculated, 2 * 75000, SDS-PAGE of PDE11A3, 2 * 66000, calculated, 2 * 64000, SDS-PAGE of PDE11A2, 2 * 56000, calculated, 2 * 55000, SDS-PAGE ofPDE11A1); 100000 Da (2 * 105000, calculated, 2 * 100000, SDS-PAGE of PDE11A4, 2 * 78000, calculated, 2 * 75000, SDS-PAGE of PDE11A3, 2 * 66000, calculated, 2 * 64000, SDS-PAGE of PDE11A2, 2 * 56000, calculated, 2 * 55000, SDS-PAGE ofPDE11A1); 105000 Da (2 * 105000, calculated, 2 * 100000, SDS-PAGE of PDE11A4, 2 * 78000, calculated, 2 * 75000, SDS-PAGE of PDE11A3, 2 * 66000, calculated, 2 * 64000, SDS-PAGE of PDE11A2, 2 * 56000, calculated, 2 * 55000, SDS-PAGE ofPDE11A1); 110000 Da (isoform PDE11A2, gel filtration); 140000 Da (isoform PDE11A3, gel filtration); 190000 Da (isoform PDE11A4, gel filtration); 220000 Da (isoform PDE11A1, gel filtration)

Witwicka, H.; Kobialka, M.; Siednienko, J.; Mitkiewicz, M.; Gorczyca, W.A. Expression and activity of cGMP-dependent phosphodiesterases is up-regulated by lipopolysaccharide (LPS) in rat peritoneal macrophages (2007), Biochim. Biophys. Acta, 1773, 209-218.
Organisms: Rattus norvegicus
Protein: isoforms PDE1, PDE2, PDE3, PDE10, PDe11
Activators (+): lipopolysaccharide (expression and activity of isoforms PDE2, PDE3, PDE11 in cultured peritoneal macrophages are recovered after treatment of cultured cells with lipopolysaccharide. Lipopolysaccharide also up-regulates enzyme expression in resident peritoneal macrophages)
Localisation: cytoplasm (isoforms PDE1, PDE2,PDE3, PDE10, PDE11); membrane (isoforms PDE2,PDE3, PDE10, PDE11)
Source tissue: peritoneal macrophage (in freshly isolated peritoneal exudate macrophage, isoforms PDE1, PDE2, PDE3, PDE10, PDE11 are expressed. After 24h of cultures, levels of isoforms PDE2, PDE3, and PDE11 are markedly decreased. Their expression and activity are recovered after treatment of cultured cells with lipopolysaccharide)

Suzuki, H.; Sawanishi, H.; Nomura, M.; Shimada, T.; Miyamoto, K. Effects of 1-benzylxanthines on cyclic AMP phosphodiesterase 4 isoenzyme (2006), Biol. Pharm. Bull., 29, 131-134.
Organisms: Cavia porcellus
Protein: isoform PDE1
Inhibitors (-): 1-(2-methylbenzyl)-3-propyl-3,7-dihydro-1H-purine-2,6-dione; 1-(2-methylbenzyl)-7-(2-oxopropyl)-3-propyl-3,7-dihydro-1H-purine-2,6-dione; 1-(3-chlorobenzyl)-3-propyl-3,7-dihydro-1H-purine-2,6-dione; 1-(3-chlorobenzyl)-7-(2-oxopropyl)-3-propyl-3,7-dihydro-1H-purine-2,6-dione; 1-(3-methylbenzyl)-3-propyl-3,7-dihydro-1H-purine-2,6-dione; 1-(4-chlorobenzyl)-3-propyl-3,7-dihydro-1H-purine-2,6-dione; 1-(4-chlorobenzyl)-7-(2-oxopropyl)-3-propyl-3,7-dihydro-1H-purine-2,6-dione; 1-(4-methylbenzyl)-3-propyl-3,7-dihydro-1H-purine-2,6-dione; 1-(4-methylbenzyl)-7-(2-oxopropyl)-3-propyl-3,7-dihydro-1H-purine-2,6-dione; 1-benzyl-7-(2-oxopropyl)-3-propyl-3,7-dihydro-1H-purine-2,6-dione; IBMX
IC50: 0.0007 mM for 1-(4-chlorobenzyl)-7-(2-oxopropyl)-3-propyl-3,7-dihydro-1H-purine-2,6-dione; 0.0014 mM for 1-(4-methylbenzyl)-3-propyl-3,7-dihydro-1H-purine-2,6-dione; 0.0015 mM for 1-(4-methylbenzyl)-7-(2-oxopropyl)-3-propyl-3,7-dihydro-1H-purine-2,6-dione; 0.0023 mM for 1-(4-chlorobenzyl)-3-propyl-3,7-dihydro-1H-purine-2,6-dione; 0.0043 mM for IBMX; 0.0095 mM for 1-(3-chlorobenzyl)-7-(2-oxopropyl)-3-propyl-3,7-dihydro-1H-purine-2,6-dione; 0.0097 mM for 1-(3-chlorobenzyl)-3-propyl-3,7-dihydro-1H-purine-2,6-dione; 0.016 mM for 1-(3-methylbenzyl)-3-propyl-3,7-dihydro-1H-purine-2,6-dione; 0.028 mM for 1-benzyl-7-(2-oxopropyl)-3-propyl-3,7-dihydro-1H-purine-2,6-dione; 0.052 mM for 1-(2-methylbenzyl)-3-propyl-3,7-dihydro-1H-purine-2,6-dione; 0.053 mM for 1-(2-methylbenzyl)-7-(2-oxopropyl)-3-propyl-3,7-dihydro-1H-purine-2,6-dione
Source tissue: brain

Surapisitchat, J.; Jeon, K.I.; Yan, C.; Beavo, J.A. Differential regulation of endothelial cell permeability by cGMP via phosphodiesterases 2 and 3 (2007), Circ. Res., 101, 811-818.
Organisms: Homo sapiens
Protein: isoforms PDE2A, PDE3A
Natural substrates and products: the effect of increasing concentrations of cGMP on endothelial permeability is biphasic, attributable to the relative amounts of enzyme isoforms PDE2A and PDE3A in endothelial cells
Activators (+): cGMP (about 30fold stimulation of isoform PDE2A with EC50 value of 0.0011 mM)
Inhibitors (-): cGMP
IC50: 0.000059 mM for cGMP (isoform PDE3A)
Source tissue: HUVEC cell
Application: medicine (the effect of increasing concentrations of cGMP on endothelial permeability is biphasic, attributable to the relative amounts of enzyme isoforms PDE2A and PDE3A in endothelial cells)

Nagel, D.J.; Aizawa, T.; Jeon, K.I.; Liu, W.; Mohan, A.; Wei, H.; Miano, J.M.; Florio, V.A.; Gao, P.; Korshunov, V.A.; Berk, B.C.; Yan, C. Role of nuclear Ca2+/calmodulin-stimulated phosphodiesterase 1A in vascular smooth muscle cell growth and survival (2006), Circ. Res., 98, 777-784.
Organisms: Rattus norvegicus
Protein: isoform PDE1A
Natural substrates and products: cytoplasmic isoform PDE1A regulates myosin light chain phosphorylation with little effect on apoptosis, whereas nuclear enzyme isoform PDE1A is important in vascular smoth muscle cell growth and survival
Localisation: cytoplasm (enzyme isoform PDE1A is predominantly cytoplasmic in medial contractile vascular smoth muscle cell and nuclear in neointimal synthetic vascular smoth muscle cell. Cytoplasmic isoform PDE1A regulates myosin light chain phosphorylation with little effect on apoptosis); nucleus (enzyme isoform PDE1A is predominantly cytoplasmic in medial contractile vascular smoth muscle cell and nuclear in neointimal synthetic vascular smoth muscle cell. Nuclear enzyme isoform PDE1A is important in vascular smoth muscle cell growth and survival)
Source tissue: aorta; vascular smooth muscle cell (enzyme isoform PDE1A is predominantly cytoplasmic in medial contractile vascular smoth muscle cell and nuclear in neointimal synthetic vascular smoth muscle cell)
Variants: decrease in enzyme activity by RNAi results in significantly attenuated vascular smoth muscle cell growth by decreasing proliferation via G1 arrest and inducing apoptosis. Application of RNAi also leads to intracellular cGMP elevation, p27Kip1 upregulation, cyclin D1 downregulation, and p53 activation
Subunits: nuclear and cytoplasmic enzyme isoform PDE1A are associated with contractile marker SM-calponin and growth marker Ki-67, respectively

Rutten, K.; Prickaerts, J.; Hendrix, M.; van der Staay, F.J.; Sik, A.; Blokland, A. Time-dependent involvement of cAMP and cGMP in consolidation of object memory: studies using selective phosphodiesterase type 2, 4 and 5 inhibitors (2007), Eur. J. Pharmacol., 558, 107-112.
Organisms: Rattus norvegicus
Protein: isoform PDE2
Inhibitors (-): BAY 60-7550; rolipram; vardenafil
Application: medicine (enzyme inhibitors can reverse the time-dependent forgetting in the object recognition test. The efficacy of the different inhibitors is dependent on the time point of administration after acquisition. Support for a role for cGMP in early stages of memory formation and for cAMP in the late stages of memory formation)

Uckert, S.; Oelke, M.; Stief, C.G.; Andersson, K.E.; Jonas, U.; Hedlund, P. Immunohistochemical distribution of cAMP- and cGMP-phosphodiesterase (PDE) isoenzymes in the human prostate (2006), Eur. Urol., 49, 740-745.
Organisms: Homo sapiens
Source tissue: prostate main distribution in glandular and subglandular areas
Organism: isoform PDE11

Dunkern, T.R.; Hatzelmann, A. Characterization of inhibitors of phosphodiesterase 1C on a human cellular system (2007), FEBS J., 274, 4812-4824.
Organisms: Homo sapiens
Substrates and products: 3',5'-cAMP + H2O -> 5'-AMP; 3',5'-cGMP + H2O -> 5'-GMP
Inhibitors (-): (6aS,9aR)-3-benzyl-2-(biphenyl-4-ylmethyl)-5-methyl-5,6a,7,8,9,9a-hexahydrocyclopenta[4,5]imidazo[2,1-b]purin-4(3H)-one (comparison of inhibitory effect on several recombinant human PDE isoforms. Effective PDE1 inhibitor in cellular context); 3'-benzyl-2'-(biphenyl-4-ylmethyl)-5'-methyl-3'H-spiro[cyclopentane-1,7'-imidazo[2,1-b]purin]-4'(5'H)-one (comparison of inhibitory effect on several recombinant human PDE isoforms. Effective PDE1 inhibitor in cellular context); 3-isobutyl-8-(methoxymethyl)-1-methyl-3,9-dihydro-1H-purine-2,6-dione (i.e. 8MM-IBMX, comparison of inhibitory effect on several recombinant human PDE isoforms); 5-methyl-2-[4-(trifluoromethyl)benzyl]-5,6a,7,8,9,9a-hexahydrocyclopenta[4,5]imidazo[2,1-b]purin-4(1H)-one (i.e. SCH51866, comparison of inhibitory effect on several recombinant human PDE isoforms. Effective PDE1 inhibitor in cellular context); vinpocetine (comparison of inhibitory effect on several recombinant human PDE isoforms)
KM: 0.0013 mM for cGMP (isoform PDE1C, pH 7.4); 0.0017 mM for cAMP (isoform PDE1C, pH 7.4)
Source tissue: A-172 cell (glioblastoma cell, expression of isoform PDE1C and lower levels of isoforms PDE2, PDE3, PDE4, and PDE5)
Subunits: x * 72000, splice variant PDE1C1, x * 75000, splice variant PDE1C3
Molecular weight: 72000 Da (x * 72000, splice variant PDE1C1, x * 75000, splice variant PDE1C3); 75000 Da (x * 72000, splice variant PDE1C1, x * 75000, splice variant PDE1C3)

Kimura, Y.; Nakatuma, H.; Sato, N.; Ohtani, M. Contribution of the cyclic nucleotide phosphodiesterases PdeA and PdeB to adaptation of Myxococcus xanthus cells to osmotic or high-temperature stress (2006), J. Bacteriol., 188, 823-828.
Organisms: Myxococcus xanthus
Protein: isoforms PdeA, PdeB, PdeC
Variants: enzyme disruption mutants of isoforms PdeA, PdeB, PdeC show normal growth, development, and germination under nonstress conditions. Spore of mutants, especially of PdeA and PdeB, placed under osmotic stress germinate earlier than the wild-type spores. PdeA and PdeB mutants show impaired growth under high-temperature stress, accompanied by increased cyclic AMP levels
Names used: PdeA; PdeB; PdeC

Gross-Langenhoff, M.; Hofbauer, K.; Weber, J.; Schultz, A.; Schultz, J.E. cAMP is a ligand for the tandem GAF domain of human phosphodiesterase 10 and cGMP for the tandem GAF domain of phosphodiesterase 11 (2006), J. Biol. Chem., 281, 2841-2846.
Organisms: Homo sapiens
Protein: PDE11A (Q9HCR9), PDE10A (Q9Y233) (PDE11A (Q9HCR9): isoform PDE11A4; PDE10A (Q9Y233): isoform PDE10A1)
Variants: chimera of isoform PDE10 GAF-domain and cyanobacterial cyclase is stimulated 9fold by cAMP, whereas cGMP has only low activity. CAMP increases Vmax in a non-cooperative manner and does not influence the Km value. Mutation of the D residue within the invariant NKFDE motif of the GAF domain reduces intramolecular signaling considerably; chimera of isoform PDE11 GAF-domain and cyanobacterial cyclase shows non-cooperative 4fold increase in Vmax. Mutation of the D residue within the invariant NKFDE motif of the GAF domain reduces intramolecular signaling considerably

de Vente, J.; Markerink-van Ittersum, M.; Vles, J.S. The role of phosphodiesterase isoforms 2, 5, and 9 in the regulation of NO-dependent and NO-independent cGMP production in the rat cervical spinal cord (2006), J. Chem. Neuroanat., 31, 275-303.
Organisms: Rattus norvegicus
Protein: Pde2a (Q01062)
Natural substrates and products: cGMP levels in the spinal cord are controlled by a number of enzyme isoforms, that can be present in the same cell. Role of NO-cGMP signaling in nociceptive processing
Source tissue: spinal cord (cervical spinal cord, expression of isoforms PDE2, PDE5, and PDE9 in all lamina, in ventral motor neurons and in ependymal cells lining the central canal. Study on the influence of enzyme activity on NO-stimulated cGMP levels)

Shenoy, A.R.; Capuder, M.; Draskovic, P.; Lamba, D.; Visweswariah, S.S.; Podobnik, M. Structural and biochemical analysis of the Rv0805 cyclic nucleotide phosphodiesterase from Mycobacterium tuberculosis (2007), J. Mol. Biol., 365, 211-225.
Organisms: Mycobacterium tuberculosis, Mycobacterium tuberculosis H37Rv
Protein: Rv0805 (P9WP65) (product of Rv0805 gene) [Mycobacterium tuberculosis, Mycobacterium tuberculosis H37Rv]
Metals and ions: Fe3+ [Mycobacterium tuberculosis]; Mn2+ [Mycobacterium tuberculosis]
Variants: D66A (compromised cAMP hydrolytic activity, crystallization data) [Mycobacterium tuberculosis]; N97A (almost complete loss of activity, lacks one of the Mn2+ coordinating residues) [Mycobacterium tuberculosis]
Subunits: dimer (crystallization data) [Mycobacterium tuberculosis]
Crystal structure: enzyme is a Fe3+-Mn2+-binuclear dimer, and the metal ions contribute to dimerization. Wild-type has a molecule of phosphate bound in the active site. Structure of mutants N97A lacking one of the Mn2+ coordinating residues and D66A that has a compromised cAMP hydrolytic activity [Mycobacterium tuberculosis]

Hepp, R.; Tricoire, L.; Hu, E.; Gervasi, N.; Paupardin-Tritsch, D.; Lambolez, B.; Vincent, P. Phosphodiesterase type 2 and the homeostasis of cyclic GMP in living thalamic neurons (2007), J. Neurochem., 102, 1875-1886.
Organisms: Mus musculus
Protein: Pde1b (Q01065)
Natural substrates and products: isoform PDE2 regulates the basal cGMP concentration in thalamic neuron
Inhibitors (-): BAY60-7550 (inhibition of isoform PDE2, results in increase in basal cGMP levels after application to thalamic neurons); erythro-9-(2-hydroxy-3-nonyl)adenine (inhibition of isoform PDE2, results in increase in basal cGMP levels after application to thalamic neurons)
Source tissue: brain; neuron (living thalamic neurons, expression of enzyme isoforms PDE1, PDE2, PDE9, and PDE10); thalamus (living thalamic neurons, expression of enzyme isoforms PDE1, PDE2, PDE9, and PDE10)

Santone, R.; Giorgi, M.; Maccarone, R.; Basso, M.; Deplano, S.; Bisti, S. Gene expression and protein localization of calmodulin-dependent phosphodiesterase in adult rat retina (2006), J. Neurosci. Res., 84, 1020-1026.
Organisms: Rattus norvegicus
Protein: isoform PDE1
Activators (+): Ca2+ (isoform PDE1, stimulation of both hydrolysis of cAMP and cGMP); Calmodulin (isoform PDE1, stimulation of both hydrolysis of cAMP and cGMP)
Source tissue: retina (splice variant PDE1A is distributed in outer retina, especially in the outer segments of photoreceptors. Variant PDE1B is uniformly distributed across the retina, PDE1C is confined mainly to the inner retina with precise localization to the inner nuclear layer)
Subunits: x * 63000, splice variant PDE1B, x * 74000 and x * 70000, splice variant PDE1C, x * 79000, splice variant PDE1A
Molecular weight: 63000 Da (x * 63000, splice variant PDE1B, x * 74000 and x * 70000, splice variant PDE1C, x * 79000, splice variant PDE1A); 70000 Da (x * 63000, splice variant PDE1B, x * 74000 and x * 70000, splice variant PDE1C, x * 79000, splice variant PDE1A); 74000 Da (x * 63000, splice variant PDE1B, x * 74000 and x * 70000, splice variant PDE1C, x * 79000, splice variant PDE1A); 79000 Da (x * 63000, splice variant PDE1B, x * 74000 and x * 70000, splice variant PDE1C, x * 79000, splice variant PDE1A)

Bender, A.T.; Beavo, J.A. PDE1B2 regulates cGMP and a subset of the phenotypic characteristics acquired upon macrophage differentiation from a monocyte (2006), Proc. Natl. Acad. Sci. USA, 103, 460-465.
Organisms: Homo sapiens
Protein: isoform PDE1B2
Natural substrates and products: isoform PDE1B2 predominantly regulates cGMP and plays a lesser role in cAMP regulation in response to cyclase agonists
Metals and ions: Ca2+ (isoform PDE1B2 activity can be regulated by changes in Ca2+ levels)
Source tissue: HL-60 cell
Variants: inhibition of isoform PDE1B2 induction by RNAi results. Expression of PDE1B2 short hairpin RNA effectivly suppresses enzyme mRNA, protein, and activity-upregulation upon treatment with phorbol-12-myristate-13-acetate and results in augmented cell spreading, phagocyte ability, and CD11b expression. Enzyme knock-down cells have lower basal levels of cAMP and alterations in the phosphorylation state of several probabl protein kinase A substrate proteins

Brown, D.M.; Hutchison, L.; Donaldson, K.; MacKenzie, S.J.; Dick, C.A.; Stone, V. The effect of oxidative stress on macrophages and lung epithelial cells: the role of phosphodiesterases 1 and 4 (2007), Toxicol. Lett., 168, 1-6.
Organisms: Homo sapiens, Mus musculus
Protein: isoform PDE1 [Homo sapiens, Mus musculus]
Inhibitors (-): treatment with oxidant t-butylhydroperoxide results in release of significant amounts of interleukin-8, which is prevented by inhibition of enzyme isoforms PDE1 and PDE4 [Homo sapiens]; the oxidant t-butylhydroperoxide signifcantly increases the cytosolic calcium concentration, which is prevented by inhibition of enzyme isoform PDE1. Inhibition of both isoforms PDE1 and PDE4 completely prevent the t-butylhydroperoxide stimulated TNF-alpha release [Mus musculus]
Source tissue: A-549 cell (lung epithelial cell) [Homo sapiens]; J-774 cell (macrophage cell) [Mus musculus]
Application: medicine (reactive oxygen-species mediated lung inflammation may be mediated at least in part by calcium and elevated enzyme activity associated with decreased caMP in both macorphages and epithelial cells) [Mus musculus, Homo sapiens]

Hung, S.H.; Liu, A.H.; Pixley, R.A.; Francis, P.; Williams, L.D.; Matsko, C.M.; Barnes, K.D.; Sivendran, S.; Colman, R.F.; Colman, R.W. A new nonhydrolyzable reactive cGMP analogue, (Rp)-guanosine-3,5-cyclic-S-(4-bromo-2,3-dioxobutyl)monophosphorothioate, which targets the cGMP binding site of human platelet PDE3A (2008), Bioorg. Chem., 36, 141-147.
Organisms: Homo sapiens
Substrates and products: 3',5'-cAMP + H2O -> 5'-AMP (3',5'-cAMP is predominantly hydrolyzed by PDE3A); 3',5'-cGMP + H2O -> 5'-GMP; NAD+ is not a substrate of PDE3A
Inhibitors (-): (Rp)-guanosine-3',5'-cyclic-S-(4-bromo-2,3-dioxobutyl)monophosphorothioate (time-dependent and irreversible inactivation of PDE3A); cGMP (competitive inhibitor of PDE3A acting directly at the catalytic site); NAD+ is not an inhibitor of PDE3A
Ki: 0.0434 mM for (Rp)-guanosine-3',5'-cyclic-S-(4-bromo-2,3-dioxobutyl)monophosphorothioate (in 45 mM HEPES (pH 7.2), 20 mM MgCl2, and 4 mM MES, at 25°C)
Source tissue: blood platelet
Variants: amino acid residues N845, E866, E971, F972, and F1004 are involved in cAMP (substrate) binding, while Y751, H836, H840, E866, D950 and F1004 participate in cGMP (inhibitor) binding
Cloning: expressed in a baculovirus/insect cell Sf9 system
Purification: nickel resin column chromatography
Names used: cAMP phosphodiesterase; PDE3A

Herget, S.; Lohse, M.J.; Nikolaev, V.O. Real-time monitoring of phosphodiesterase inhibition in intact cells (2008), Cell. Signal., 20, 1423-1431.
Organisms: Homo sapiens
Protein: PDE4A (P27815)
Substrates and products: 3',5'-cAMP + H2O -> 5'-AMP; 3',5'-cGMP + H2O -> 5'-GMP
Inhibitors (-): Cilostamide; IBMX; Milrinone; not inhibited by rolipram and sildenafil
IC50: 0.00037 mM for Cilostamide; 0.007 mM for Milrinone; 0.0127 mM for IBMX
Cloning: Epac1-camps-PDE3A fusion protein is expressed in HEK-293 cells
Names used: PDE3; PDE3A (isoform)

Siuciak, J.A. The role of phosphodiesterases in schizophrenia: therapeutic implications (2008), CNS Drugs, 22, 983-993.
Organisms: Homo sapiens, Rattus norvegicus
Substrates and products: 3',5'-cAMP + H2O -> 5'-AMP [Homo sapiens, Rattus norvegicus]; 3',5'-cGMP + H2O -> 5'-GMP [Homo sapiens, Rattus norvegicus]
Inhibitors (-): dipyridamole (inhibits with micromolar potency) [Homo sapiens, Rattus norvegicus]; isobutylmethylxanthine (inhibits with micromolar potency) [Homo sapiens, Rattus norvegicus]; MP-10 [Homo sapiens]; papaverine (competitive inhibitor) [Homo sapiens, Rattus norvegicus]; PQ-10 [Homo sapiens]; TP-10 [Homo sapiens]
IC50: 0.000036 mM for papaverine [Rattus norvegicus]
Source tissue: brain (PDE10A is strongly expressed in the brain, highly expressed in striatal complex including caudate putamen, nucleus accumbens, and olfacory tubercle) [Homo sapiens, Rattus norvegicus]
Names used: PDE10A (hydrolyses both 3',5'-cAMP and 3',5'-cGMP although with different kinetic parameters) [Homo sapiens, Rattus norvegicus]

Santos-Silva, A.J.; Cairrao, E.; Morgado, M.; Alvarez, E.; Verde, I. PDE4 and PDE5 regulate cyclic nucleotides relaxing effects in human umbilical arteries (2008), Eur. J. Pharmacol., 582, 102-109.
Organisms: Homo sapiens
Protein: PDE2A (O00408), PDE1A (P54750), PDE1B (Q01064) (PDE2A (O00408): PDE2A; PDE1A (P54750): PDE1A; PDE1B (Q01064): PDE1B)
Substrates and products: 3',5'-cAMP + H2O -> 5'-AMP; 3',5'-cGMP + H2O -> 5'-GMP
Cofactors: Calmodulin
Metals and ions: Ca2+ (Ca2+ activates)
Activators (+): cGMP (PDE2 is stimulated by cGMP)
Inhibitors (-): 3-isobutyl-1-methylxanthine (broad-spectrum PDE inhibitor; broad-spectrum PDE inhibitor; broad-spectrum PDE inhibitor); 8-methoxymethyl-3-isobutyl-1-methylxanthine (0.02 mM selectively inhibits PDE1; 0.02 mM selectively inhibits PDE1)
Source tissue: umbilical artery smooth muscle
Names used: PDE1; PDE1A (isoform); PDE1B (isoform); PDE2; PDE2A (isoform)

van Donkelaar, E.L.; Rutten, K.; Blokland, A.; Akkerman, S.; Steinbusch, H.W.; Prickaerts, J. Phosphodiesterase 2 and 5 inhibition attenuates the object memory deficit induced by acute tryptophan depletion (2008), Eur. J. Pharmacol., 600, 98-104.
Organisms: Rattus norvegicus
Substrates and products: 3',5'-cAMP + H2O -> 5'-AMP; 3',5'-cGMP + H2O -> 5'-GMP
Inhibitors (-): BAY 60-7550 (PDE2 inhibitor)
Application: medicine (PDE2 inhibition improved short-termobject recognition performance after an acute tryptophan depletion induced deficit)
Names used: PDE2; phosphodiesterase 2

Kimura, Y.; Okazaki, N.; Takegawa, K. Enzymatic characteristics of two novel Myxococcus xanthus enzymes, PdeA and PdeB, displaying 3',5'- and 2'3'-cAMP phosphodiesterase, and phosphatase activities (2009), FEBS Lett., 583, 443-448.
Organisms: Myxococcus xanthus
Substrates and products: 2',3'-cAMP + H2O -> 3'-AMP (in PdeB the phosphodiesterase activity for 2',3'-cAMP is about 1.7fold higher than that for 3',5'-cAMP); 3',5'-cAMP + H2O -> 5'-AMP (3',5'-cAMP is completely hydrolyzed to adenosine when incubated with PdeA for a prolonged time); 3'-AMP + H2O -> ? (high activity); 3'-GMP + H2O -> ? (high activity); 5'-ATP + H2O -> ?; 5'-dAMP + H2O -> ? (low activity); 5'-UMP + H2O -> ? (high activity); 3',5'-cGMP is either not hydrolysed or is cleaved very slowly by PdeA and PdeB, PdeA and PdeB show no activities toward 2'-AMP and 2'-GMP; PdeA and PdeB hydrolyze 3',5'- and 2',3'-cyclic AMP to adenosine, and also demonstrate phosphatase activity toward nucleoside 5'-tri-, 5'-di-, 5'- and 3'-monophosphates with highest activities for nucleoside 5'-monophosphates; UDP-D-glucose + H2O -> ? (UDP-D-glucose is hydrolyzed by PdeB, but not by PdeA)
Metals and ions: Co2+ (the enzyme activities of PdeA and PdeB in the hydrolysis of 3',5'-cAMP are stimulated 3.2fold and 1.98fold at pH 8.0 in 50 mM Tris-HCl buffer by the addition of Co2+ at 0.05 mM, respectively); Mn2+ (the enzyme activities of PdeA and PdeB in the hydrolysis of 3',5'-cAMP are stimulated 4fold and 2.14fold at pH 8.0 in 50 mM Tris-HCl buffer by the addition of Mn2+ at 0.05 mM, respectively)
Inhibitors (-): Co2+ (PdeA and PdeB are inhibited (20-30%) at 0.25 mM Co2+); EDTA (PdeA and PdeB show 39% relative activity in the hydrolysis of 3',5'-cAMP in the presence of 0.05 mM EDTA); Mn2+ (PdeA and PdeB are inhibited (20-30%) at 0.25 mM Mn2+); PdeA and PdeB are not stimulated by 3-isobuthyl-1-methylxanthine, theophylline, beta-glycerophosphate, Ca2+, Mg2+, Fe2+, and Fe3+; orthovanadate (PdeA shows 26% relative activity and PdeB shows 29% relative activity in the hydrolysis of 3',5'-cAMP in the presence of 0.05 mM orthovanadate); phosphate (PdeA and PdeB enzyme activities are strongly inhibited by 0.1 M sodium phosphate buffer (pH 6.0 and 7.0), the PdeB activity is more strongly inhibited by 0.1 M phosphate than is PdeA activity); phosphoserine (PdeA shows 59% relative activity and PdeB shows 73% relative activity in the hydrolysis of 3',5'-cAMP in the presence of 0.05 mM phosphoserine); phosphotyrosine (PdeA shows 44% relative activity and PdeB shows 52% relative activity in the hydrolysis of 3',5'-cAMP in the presence of 0.05 mM phosphotyrosine); Zn2+ (PdeA and PdeB are potently inhibited in the hydrolysis of 3',5'-cAMP by 0.05 mM Zn2+ with 24% and 28% of remaining activity)
KM: 0.0014 mM for 5'-AMP (PdeB, in 50 mM Tris-HCl, pH 8.0, 0.05 mM MnCl2, at 40°C); 0.0016 mM for 5'-AMP (PdeA, in 50 mM Tris-HCl, pH 8.0, 0.05 mM MnCl2, at 40°C); 0.0033 mM for 3',5'-cAMP (PdeA, in 50 mM Tris-HCl, pH 8.0, 0.05 mM MnCl2, at 40°C); 0.0033 mM for 5'-ATP (PdeB, in 50 mM Tris-HCl, pH 8.0, 0.05 mM MnCl2, at 40°C); 0.0038 mM for 2',3'-cAMP (PdeA, in 50 mM Tris-HCl, pH 8.0, 0.05 mM MnCl2, at 40°C); 0.005 mM for 3',5'-cAMP (PdeB, in 50 mM Tris-HCl, pH 8.0, 0.05 mM MnCl2, at 40°C); 0.0052 mM for 2',3'-cAMP (PdeB, in 50 mM Tris-HCl, pH 8.0, 0.05 mM MnCl2, at 40°C); 0.0125 mM for 5'-ATP (PdeA, in 50 mM Tris-HCl, pH 8.0, 0.05 mM MnCl2, at 40°C)
kcat: 0.0006 s-1 for 2',3'-cAMP (PdeB, in 50 mM Tris-HCl, pH 8.0, 0.05 mM MnCl2, at 40°C); 0.00093 s-1 for 3',5'-cAMP (PdeB, in 50 mM Tris-HCl, pH 8.0, 0.05 mM MnCl2, at 40°C); 0.00096 s-1 for 2',3'-cAMP (PdeA, in 50 mM Tris-HCl, pH 8.0, 0.05 mM MnCl2, at 40°C); 0.00096 s-1 for 3',5'-cAMP (PdeA, in 50 mM Tris-HCl, pH 8.0, 0.05 mM MnCl2, at 40°C); 0.00155 s-1 for 5'-ATP (PdeB, in 50 mM Tris-HCl, pH 8.0, 0.05 mM MnCl2, at 40°C); 0.0031 s-1 for 5'-AMP (PdeB, in 50 mM Tris-HCl, pH 8.0, 0.05 mM MnCl2, at 40°C); 0.00454 s-1 for 5'-ATP (PdeA, in 50 mM Tris-HCl, pH 8.0, 0.05 mM MnCl2, at 40°C); 0.00551 s-1 for 5'-AMP (PdeA, in 50 mM Tris-HCl, pH 8.0, 0.05 mM MnCl2, at 40°C)
Molecular weight: 29000 Da (PdeA, SDS-PAGE); 34000 Da (PdeB, SDS-PAGE)
pH optimum: 7.5-8.5 (for 3',5'-cAMP with 0.1 M Tris-HCl buffer)
pH range: 5-9 (PdeB shows no 3',5'-cAMP phosphodiesterase activity at or below pH 6)
Temperature optimum: 40 °C (the optimum temperature for the 3',5'-cAMP phosphodiesterase activity of PdeA is 40°C); 50 °C (the optimum temperature for the 3',5'-cAMP phosphodiesterase activity of PdeA is 50°C)
Temperature range: 20-55 °C
Cloning: expressed in Escherichia coli pG-Tf2/BL21 cells
Purification: Talon column chromatography
Names used: PdeA (has 3',5'- and 2',3'-cAMP phosphodiesterase and phosphomonoesterase activities); PdeB (has 3',5'- and 2',3'-cAMP phosphodiesterase and phosphomonoesterase activities)

Chan, A.L.; Huang, H.L.; Chien, H.C.; Chen, C.M.; Lin, C.N.; Ko, W.C. Inhibitory effects of quercetin derivatives on phosphodiesterase isozymes and high-affinity [3H]-rolipram binding in guinea pig tissues (2008), Invest. New Drugs, 26, 417-424.
Organisms: Cavia porcellus
Substrates and products: nucleoside 3',5'-cyclic phosphate + H2O -> nucleoside 5'-phosphate
Inhibitors (-): 4-(3-Butoxy-4-methoxybenzyl)-2-imidazolidinone (Ro20-1724); cGMP; Milrinone; quercetin; quercetin-3,5,7,3',4'-O-pentaacetate; quercetin-3,5,7,3',4'-O-pentamethylether; quercetin-3,7,3',4'-O-tetramethylether; quercetin-3,7,4'-O-trimethylether (ayanin); quercetin-3-O-methyl-5,7,3',4'-O-tetraacetate; quercetin-3-O-methylether; rolipram
IC50: 0.0008 mM for quercetin-3-O-methyl-5,7,3',4'-O-tetraacetate (PDE3); 0.0016 mM for quercetin-3-O-methylether (PDE3); 0.002 mM for Milrinone (PDE3); 0.002 mM for quercetin-3,5,7,3',4'-O-pentaacetate (PDE3); 0.0041 mM for quercetin-3,7,4'-O-trimethylether (PDE3); 0.0047 mM for quercetin-3,5,7,3',4'-O-pentamethylether (PDE3); 0.0056 mM for quercetin (PDE3); 0.0228 mM for quercetin-3,7,3',4'-O-tetramethylether (PDE3); 0.0869 mM for quercetin-3-O-methylether (PDE3)
Source tissue: heart
Purification: partially purified by Q-Sepharose column chromatography
Names used: PDE3; phosphodiesterase-3